Organism: Bacillus thuringiensis subsp. konkukian (strain 97-27)

Sub-pathway: L-kynurenine from L-tryptophan
Step 1 of 2: Tryptophan 2,3-dioxygenase, gene kynA (BT9727_2521), UniProt Q6HHX9, EC 1.13.11.11
  L-tryptophan + O2 = N-formyl-L-kynurenine [RHEA:24536]
  Cofactors: heme
  Function: Heme-dependent dioxygenase that catalyzes the oxidative cleavage of the L-tryptophan (L-Trp) pyrrole ring and converts L-tryptophan to N-formyl-L-kynurenine. Catalyzes the oxidative cleavage of the indole moiety.
  Evidence for the pathway: by sequence model
Step 2 of 2: Kynurenine formamidase, gene kynB (BT9727_2522), UniProt Q6HHX8, EC 3.5.1.9
  N-formyl-L-kynurenine + H2O = L-kynurenine + formate + H(+) [RHEA:13009]
  Cofactors: Zn(2+)
  Function: Catalyzes the hydrolysis of N-formyl-L-kynurenine to L-kynurenine, the second step in the kynurenine pathway of tryptophan degradation.
  Evidence for the pathway: by sequence model

Pathway: L-tryptophan degradation via kynurenine pathway (amino-acid degradation) in Bacillus thuringiensis subsp. konkukian (strain 97-27).
